Regulon: purR regulon
Species: Escherichia coli str. K-12 substr. MG1655
Database: Abasy Atlas
Regulator gene: b1658, DNA-binding transcriptional repressor PurR

Repressed targets (32):
- purR (b1658), PurR: strong evidence
- prs (b1207), ribose-phosphate diphosphokinase: weak evidence
- purT (b1849), phosphoribosylglycinamide formyltransferase 2: strong evidence
- purC (b2476), PurC: strong evidence
- purB (b1131), adenylosuccinate lyase: strong evidence
- purA (b4177), PurA: strong evidence
- glyA (b2551), serine hydroxymethyltransferase: strong evidence
- purF (b2312), PurF: strong evidence
- purE (b0523), PurE: weak evidence
- purD (b4005), phosphoribosylamine-glycine ligase: strong evidence
- purK (b0522), N5-carboxyaminoimidazole ribonucleotide synthetase monomer: weak evidence
- purH (b4006), AICAR transformylase/IMP cyclohydrolase: strong evidence
- speB (b2937), SpeB: weak evidence
- purN (b2500), phosphoribosylglycinamide formyltransferase 1: strong evidence
- purM (b2499), PurM: strong evidence
- purL (b2557), phosphoribosylformylglycinamide synthetase: weak evidence
- hflD (b1132), lysogenization regulator: strong evidence
- codB (b0336), cytosine transporter: weak evidence
- guaB (b2508), GuaB: weak evidence
- guaA (b2507), GMP synthetase: weak evidence
- codA (b0337), cytosine/isoguanine deaminase: weak evidence
- glnB (b2553), PII: weak evidence
- speA (b2938), SpeA: weak evidence
- cvpA (b2313), membrane protein required for colicin V production: strong evidence
- ubiX (b2311), 3-octaprenyl-4-hydroxybenzoate decarboxylase together with UbiG: strong evidence
- gcvP (b2903), glycine decarboxylase: weak evidence
- gcvT (b2905), aminomethyltransferase: weak evidence
- gcvH (b2904), glycine cleavage system H protein: weak evidence
- pyrD (b0945), dihydroorotate dehydrogenase, type 2: weak evidence
- pyrC (b1062), PyrC: strong evidence
- carB (b0033), carbamoyl phosphate synthetase, β chain: strong evidence
- carA (b0032), carbamoyl phosphate synthetase, α chain: strong evidence
